Organism: Rattus norvegicus
Source: CORUM 5.0

Subunits:
1. Golga2
2. Gorasp1

Complex: Golga2-Gorasp1 complex